Alternate Carbon metabolism in Escherichia coli W
Subsystem of iWFL_1372, a genome-scale metabolic model of Escherichia coli W. It holds 1 reaction and 2 genes.

reaction | equation | compartment | EC | gene rule | PMID
DHEDAA: 2,4-dihydroxyhept-2-ene-1,7-dioic acid aldolase | 2,4-Dihydroxyhept-2-enedioate => Pyruvate + Succinic semialdehyde | cytosol | 4.1.2.52 | yegV and ECW_m0444 | -